Pathway figure: General mechanism of the extracellular signal-regulated kinase (ERK) pathway and key downstream products important in cocaine addiction
Paper: Stress as a Risk Factor for Substance Use Disorders: A Mini-Review of Molecular Mediators. Deepika Mukhara, et al. Front Behav Neurosci. 2018;12:309. PMC6308626, F2
Automatic matches of the figure's words to Homo sapiens gene names (unchecked): CDK5, FOS, JUN
Automatic matches of the figure's words to Mus musculus gene names (unchecked): Cdk5, Fos, Jun

Caption: The general mechanism of the extracellular signal-regulated kinase (ERK) pathway and key downstream products important in cocaine addiction. Glutamate binding excites the N-Methyl-D-aspartic acid receptor (NMDAR) and upregulates intracellular calcium. Excitation provokes a signaling cascade, upregulating transcription factors Fos and Jun. Subsequently, increased ΔFosB acts on activator protein-1 (AP-1) and upregulates transcription and translation of cyclin-dependent kinase 5 (CDK5), GLUR2, dynorphin (Dyn), synaptotagmin VII (Syt7), and neogenin. CDK5 mediates localization and GLUR2-mediated plasticity in α-amino-3-hydroxy-5-methyl-4-isoxazolepropionic acid receptor (AMPAR) through phosphorylation of δ-Catenin (Poore et al., ). Increased GLUR2 upregulates the ERK pathway in a positive-feedback type manner through increased AMPAR in the nucleus accumbens (NAcs). Moreover, increased D1 receptor activation upregulates protein kinase A (PKA), phosphorylating the transcription factor cAMP response element binding protein (CREB), leading to further increase in CDK5 and GLUR2 protein levels.
